MNXR155237: CDP-choline: diacylglycerol choline phosphotransferase (22:6(4Z,7Z,10Z,13Z,16Z,19Z)/22:6(4Z,7Z,10Z,13Z,16Z,19Z))

Reaction: 1,2-Diacyl-sn-glycerol(22:6(4Z,7Z,10Z,13Z,16Z,19Z)/22:6(4Z,7Z,10Z,13Z,16Z,19Z)) + CDP-choline = Phosphatidylcholine(22:6(4Z,7Z,10Z,13Z,16Z,19Z)/22:6(4Z,7Z,10Z,13Z,16Z,19Z)) + CMP
Not balanced or not checked.
Compounds:
- 1,2-Diacyl-sn-glycerol(22:6(4Z,7Z,10Z,13Z,16Z,19Z)/22:6(4Z,7Z,10Z,13Z,16Z,19Z)) (MNXM1091575; biggM:12dgr226n3)
- CDP-choline (MNXM1103046; chebi:58779), C14H25N4O11P2, charge -1, SMILES C[N+](C)(C)CCOP(=O)([O-])OP(=O)([O-])OC[C@H]1O[C@@H](N2C=CC(N)=NC2=O)[C@H](O)[C@@H]1O
- Phosphatidylcholine(22:6(4Z,7Z,10Z,13Z,16Z,19Z)/22:6(4Z,7Z,10Z,13Z,16Z,19Z)) (MNXM1093808; biggM:pc226n3)
- CMP (MNXM1103302; chebi:60377), C9H12N3O8P, charge -2, SMILES NC1=NC(=O)N([C@@H]2O[C@H](COP(=O)([O-])[O-])[C@@H](O)[C@H]2O)C=C1

The same reaction in each source database:
- BiGG CHOPT_DHA_DHA_c (CDP-choline: diacylglycerol choline phosphotransferase (22:6(4Z,7Z,10Z,13Z,16Z,19Z)/22:6(4Z,7Z,10Z,13Z,16Z,19Z))): CMP C9H12N3O8P + H+ + Phosphatidylcholine(22:6(4Z,7Z,10Z,13Z,16Z,19Z)/22:6(4Z,7Z,10Z,13Z,16Z,19Z)) = CDPcholine C14H25N4O11P2 + 1,2-Diacyl-sn-glycerol(22:6(4Z,7Z,10Z,13Z,16Z,19Z)/22:6(4Z,7Z,10Z,13Z,16Z,19Z))
